Relations of Homo sapiens SYTL1 in PhosphoSitePlus, through Pathway Commons

SYTL1 has its phosphorylation controlled by AKT1 [PMID 15998322].